GRX8 (SGD:S000004356)
GO-CAM causal activity model. Organism: Saccharomyces cerevisiae S288C.

Annotated activities:
- GRX8 has glutathione-disulfide reductase (NADPH) activity [direct assay: PMID 19166312]
- GRX8 has no recorded biological process [no data found: GO_REF:0000015]
Other statements:
- GRX8 (located in cytoplasm) [high throughput direct assay: PMID 14562095]